HSF2 (heat shock transcription factor 2)
Signalling relations curated in SPIKE. Organism: Homo sapiens.

- Interacts with: UBE2I (IP) [PMID 16713569]